Tiglyl-CoA (cpd02125) in ModelSEED biochemistry

formula C26H38N7O17P3S, charge -4, mass 846.0; SMILES C/C=C(\C)C(=O)SCCNC(=O)CCNC(=O)[C@H](O)C(C)(C)COP(=O)([O-])OP(=O)([O-])OC[C@H]1O[C@@H](n2cnc3c(N)ncnc32)[C@H](O)[C@@H]1OP(=O)([O-])[O-]; InChIKey PMWATMXOQQZNBX-DKBZLLMOSA-J

Synonyms: (2E)-2-methylbut-2-enoyl-CoA; (E)-2-methylbut-2-enoyl-CoA; (E)-2-methylcrotonoyl-CoA; (E)-2-Methylcrotonoyl-CoA; 2-Methylbut-2-enoyl-CoA; 2-Methylcrotanoyl-CoA; 2-methyl-crotonyl-CoA; 2-methylbut-2-enoyl-CoA

KEGG C03345; MetaCyc CPD-1083; ChEBI 57337; BiGG 2mb2coa

Formed in:
- O2 + 2 2-Methylbutyryl-CoA => 2 H2O + 2 Tiglyl-CoA (rxn02268, EC 1.3.99.2)
- 2-methyl-3-hydroxy-butyryl-CoA <=> H2O + Tiglyl-CoA (rxn02934, EC 4.2.1.17)
- 2-Methylbutyryl-CoA + A <=> Tiglyl-CoA + AH2 (rxn06334, EC 1.3.8.1, 1.3.99.12)
- 2-Methylbutyryl-CoA + ETF-Oxidized <=> Tiglyl-CoA + ETF-Reduced (rxn17390, EC 1.3.8.-, 1.3.8.5)
- Tiglyl-CoA [inside] <=> Tiglyl-CoA [outside] (rxn33056)
- 2-Methylbutyryl-CoA + Electron-transferring flavoprotein <=> H+ + Tiglyl-CoA + Reduced electron-transferring flavoprotein (rxn39380, EC 1.3.8.5)
- A + (S)-2-Methylbutanoyl-CoA <=> Tiglyl-CoA + AH2 (rxn39382)
- 2-Methylbutyryl-CoA + Acceptor <=> Tiglyl-CoA + Donor-H2 (rxn46716, EC 1.3.99.12)
- 3-Hydroxyisovaleryl-CoA <=> H2O + Tiglyl-CoA (rxn48118)
- H+ + 2-Methylbutyryl-CoA + oxidized [electron-transfer flavoprotein] <=> Tiglyl-CoA + Reduced electron-transferring flavoprotein (rxn51792)
Consumed in:
- NADH + H+ + Tiglyl-CoA => NAD + 2-Methylbutyryl-CoA (rxn02267, EC 1.3.1.52)
- FADH2 + Tiglyl-CoA => FAD + 2-Methylbutyryl-CoA (rxn02270, EC 1.3.99.12)
- 13-Hydroxylupinine + Tiglyl-CoA <=> CoA + (+)-13alpha-Tigloyloxylupanine (rxn02935, EC 2.3.1.93)
- H2O + H+ + Tiglyl-CoA <=> 3-Hydroxy-2-methyl-butyryl-CoA (rxn13450)
- 13-Hydroxylupinine + Tiglyl-CoA <=> CoA + 13-[(E)-2-methylcrotonoyl]oxylupanine (rxn25076, EC 2.3.1.93)
- Tiglyl-CoA + 13-hydroxylupanine <=> CoA + 13-(2-methylcrotonoyloxy)lupanine (rxn48750)